Tricarboxylic acid cycle in Bartonella elizabethae (Rochalimaea elizabethae)

Class: Carbohydrate metabolism

Sub-pathway: isocitrate from oxaloacetate
Step 1 of 2: Citrate synthase, gene gltA, UniProt P51032, EC 2.3.3.16
  oxaloacetate + acetyl-CoA + H2O = citrate + CoA + H(+) [RHEA:16845]
